Aspartate 1-decarboxylase (panD, b0131, UniProt P0A790); also called Aspartate alpha-decarboxylase, Aspartate 1-decarboxylase beta chain, Aspartate 1-decarboxylase alpha chain

Organism: Escherichia coli K-12 MG1655
EC: 4.1.1.11
Location: Cytoplasm
General function: Involved in aspartate 1-decarboxylase activity
Specific function: Catalyzes the pyruvoyl-dependent decarboxylation of aspartate to produce beta-alanine

Reactions
L-Aspartic acid + Hydrogen ion => Carbon dioxide + beta-Alanine

Metabolites
beta-Alanine; Carbon dioxide; Hydrogen ion; L-Aspartic acid

Gene Ontology
Function: aspartate 1-decarboxylase activity; binding; carbon-carbon lyase activity; carboxy-lyase activity; catalytic activity; lyase activity
Process: alanine biosynthetic process; alanine metabolic process; cellular amino acid and derivative metabolic process; cellular amino acid metabolic process; cellular metabolic process; metabolic process; pyruvate family amino acid metabolic process

References
PMID 9546220, PMID 9278503, PMID 6767707, PMID 8202364, PMID 16738553, PMID 8837478, PMID 9169598, PMID 12240302, PMID 14633979